Organism: Onion yellows phytoplasma (strain OY-M)

Member: Elongation factor P, gene efp (PAM_276), UniProt Q6YQU7
  Location: Cytoplasm
  Function: Involved in peptide bond synthesis. Stimulates efficient translation and peptide-bond synthesis on native or reconstituted 70S ribosomes in vitro. Probably functions indirectly by altering the affinity of the ribosome for aminoacyl-tRNA, thus increasing their reactivity as acceptors for peptidyl transferase.
  Evidence for the pathway: by sequence model

Pathway: polypeptide chain elongation (protein biosynthesis) in Onion yellows phytoplasma (strain OY-M).
